Pathway: peptidoglycan recycling
Organism: Escherichia coli (strain SMS-3-5 / SECEC)

Class: Cell wall biogenesis

Member: Anhydro-N-acetylmuramic acid kinase, gene anmK (EcSMS35_1559), UniProt B1LEP6, EC 2.7.1.170
  1,6-anhydro-N-acetyl-beta-muramate + ATP + H2O = N-acetyl-D-muramate 6-phosphate + ADP + H(+) [RHEA:24952]
  Evidence for the pathway: by sequence model
Member: N-acetylmuramic acid 6-phosphate etherase, gene murQ (EcSMS35_2583), UniProt B1LMM2, EC 4.2.1.126
  N-acetyl-D-muramate 6-phosphate + H2O = N-acetyl-D-glucosamine 6-phosphate + (R)-lactate [RHEA:26410]
  Function: Specifically catalyzes the cleavage of the D-lactyl ether substituent of MurNAc 6-phosphate, producing GlcNAc 6-phosphate and D-lactate. Together with AnmK, is also required for the utilization of anhydro-N-acetylmuramic acid (anhMurNAc) either imported from the medium or derived from its own cell wall murein, and thus plays a role in cell wall recycling.
  Evidence for the pathway: by sequence model
Member: N-acetyl-D-glucosamine kinase, gene nagK (EcSMS35_2007), UniProt B1LI25, EC 2.7.1.59
  N-acetyl-D-glucosamine + ATP = N-acetyl-D-glucosamine 6-phosphate + ADP + H(+) [RHEA:17417]
  Function: Catalyzes the phosphorylation of N-acetyl-D-glucosamine (GlcNAc) derived from cell-wall degradation, yielding GlcNAc-6-P.
  Evidence for the pathway: by sequence model
Member: Beta-hexosaminidase, gene nagZ (EcSMS35_2019), UniProt B1LI37, EC 3.2.1.52
  Hydrolysis of terminal non-reducing N-acetyl-D-hexosamine residues in N-acetyl-beta-D-hexosaminides.
  Location: Cytoplasm
  Evidence for the pathway: by sequence model
